MNXR193749: reaction in the MetaNetX namespace

Reaction: PMF (MNXM01) [side 1] + alpha-L-Rha-(1->3)-alpha-L-FucNAc-(1->3)-alpha-L-FucNAc-(1->3)-alpha-D-GlcNAc-PP-Und (MNXM1132792) [side 2] = PMF (MNXM01) [side 2] + alpha-L-Rha-(1->3)-alpha-L-FucNAc-(1->3)-alpha-L-FucNAc-(1->3)-alpha-D-GlcNAc-PP-Und (MNXM1132792) [side 1]
Mass and charge balanced. Transport between compartments.
EC numbers: 7.5.99.a

The same reaction in each source database:
- MetaCyc RXN-22227: alpha-L-Rha-(1->3)-alpha-L-FucNAc-(1->3)-alpha-L-FucNAc-(1->3)-alpha-D-GlcNAc-PP-Und [inside] + H+ [outside] => alpha-L-Rha-(1->3)-alpha-L-FucNAc-(1->3)-alpha-L-FucNAc-(1->3)-alpha-D-GlcNAc-PP-Und [outside] + H+ [inside]
